Dinoprostone
Cavia porcellus, Comparative Toxicogenomics Database, MeSH D015232

Interactions in context:
- PTGS1 protein results in increased chemical synthesis of Dinoprostone (PMID 10718109)
- PTGS2 protein results in increased chemical synthesis of Dinoprostone (PMID 10718109)
